Signaling by FGFR2 fusions

Organism: Homo sapiens
Source: Reactome R-HSA-8853333

FGFR2 fusions have been identified in cancers such as lung, breast, thyroid and cholangiocarcinoma (Wu et al, 2013; Seo et al, 2012; Arai et al, 2013). Of all the FGF receptors, FGFR2 shows the broadest range of 3' fusion partners, including BICC1, AHCYL1, CIT, CCDC6, CASP7, AFF3, OFD1 and CCAR2. Many of these fusion partners contain dimerization domains, suggesting that the resulting fusions may demonstrate constitutive ligand-independent activation (Wu et al, 2013; Arai et al, 2013; Seo et al, 2012; reviewed in Parker et al, 2014).
References, PMID: 22975805, 24122810, 23558953, 24588013

Parent pathway: FGFR2 mutant receptor activation

Steps in order:

1. FGFR2 fusions dimerize
Equation: 2 FGFR2 fusions -> FGFR2 fusion dimers
Compartment: plasma membrane
FGFR2 fusions have been identified in a number of cancers, including breast, thyroid, lung and cholangiocarcinoma (Wu et al, 2013; Seo et al, 2012; Arai et al, 2013; reviewed in Parker et al, 2014). Many of the 3' fusion partners contain dimerization domains, suggesting the fusion proteins may dimerize contstitutively independent of ligand binding, although this has not been explicitly demonstrated in all cases (Wu et al, 2013; reviewed in Parker et al, 2014).
Where:
  FGFR2 fusions = any of FGFR2(2-822)-CIT(927-2027) fusion, FGFR2(22-768)-BICC1(80-974) fusion, FGFR2(22-767)-CCDC6(102-474) fusion, FGFR2(22-767)-AHCYL1(108-530) fusion, FGFR2(22-767)-AFF3(292-1226) fusion, FGFR2(22-767)-CASP7(1-303) fusion, FGFR2(22-767)-CCAR(51-923) fusion, FGFR2(22-767)-OFD1(38-1012) fusion
  FGFR2(2-822)-CIT(927-2027) fusion: with Insertion of residues 927 to 2027 at 768 from UniProt:O14578 CIT
  FGFR2(22-768)-BICC1(80-974) fusion: with Insertion of residues 80 to 974 at 769 from UniProt:Q9H694 BICC1
  FGFR2(22-767)-CCDC6(102-474) fusion: with Insertion of residues 102 to 474 at 768 from UniProt:Q16204 CCDC6
  FGFR2(22-767)-AHCYL1(108-530) fusion: with Insertion of residues 108 to 530 at 768 from UniProt:O43865 AHCYL1
  FGFR2(22-767)-AFF3(292-1226) fusion: with Insertion of residues 292 to 1226 at 768 from UniProt:P51826 AFF3
  FGFR2(22-767)-CASP7(1-303) fusion: with Insertion of residues 1 to 303 at 768 from UniProt:P55210 CASP7
  FGFR2(22-767)-CCAR(51-923) fusion: with Insertion of residues 51 to 923 at 768 from UniProt:Q8N163 CCAR2
  FGFR2(22-767)-OFD1(38-1012) fusion: with Insertion of residues 38 to 1012 at 768 from UniProt:O75665 OFD1
  FGFR2 fusion dimers = any of FGFR2(2-822)-CIT(927-2027) fusion dimer, FGFR2(22-767)-AHCYL1(108-530) fusion dimer, FGFR2(22-767)-CCDC6(102-474) fusion dimer, FGFR2(22-768)-BICC1(80-974) fusion dimer, FGFR2(22-767)-AFF3(292-1226) fusion dimer, FGFR2(22-767)-CASP7(1-303) fusion dimer, FGFR2(22-767)-CCAR(51-923) fusion dimer, FGFR2(22-767)-OFD1(38-1012) fusion dimer
  FGFR2(2-822)-CIT(927-2027) fusion dimer = complex of 2 FGFR2(2-822)-CIT(927-2027) fusion
  FGFR2(22-767)-AHCYL1(108-530) fusion dimer = complex of 2 FGFR2(22-767)-AHCYL1(108-530) fusion
  FGFR2(22-767)-CCDC6(102-474) fusion dimer = complex of 2 FGFR2(22-767)-CCDC6(102-474) fusion
  FGFR2(22-768)-BICC1(80-974) fusion dimer = complex of 2 FGFR2(22-768)-BICC1(80-974) fusion
  FGFR2(22-767)-AFF3(292-1226) fusion dimer = complex of 2 FGFR2(22-767)-AFF3(292-1226) fusion
  FGFR2(22-767)-CASP7(1-303) fusion dimer = complex of 2 FGFR2(22-767)-CASP7(1-303) fusion
  FGFR2(22-767)-CCAR(51-923) fusion dimer = complex of 2 FGFR2(22-767)-CCAR(51-923) fusion
  FGFR2(22-767)-OFD1(38-1012) fusion dimer = complex of 2 FGFR2(22-767)-OFD1(38-1012) fusion
References, PMID: 24122810, 22975805, 23558953, 24588013
Followed by: step 2

2. FGFR2 fusions autophosphorylate
Equation: 6 ATP [cytosol] + FGFR2 fusion dimers [plasma membrane] -> 6 ADP [cytosol] + p-Y FGFR2 fusion dimers [plasma membrane]
Enzyme or catalyst: FGFR2 fusion dimers [plasma membrane], protein tyrosine kinase activity (EC 2.7.10.2)
FGFR2 fusions in cholangiocarcinoma and cancers of the breast, lung and thyroid have been shown to promote anchorage independent growth, cellular proliferation and tumorigenesis. In some cases, such as for FGFR2-AHCYL1 and FGFR2-BICC1 fusions in cholangiocarcinoma, these activities have been shown to depend on the FGFR2 kinase domain, suggesting that the fusions undergo autophosphorylation after oligomerization, as is the case for WT FGFR2. FGFR2 fusions, where tested, also show sensitivity to kinase inhibitors such as PD173074 and pazopanib (Arai et al, 2013; Wu et al, 2013; Seo et al, 2012; reviewed in Parker et al, 2014).
Where:
  p-Y FGFR2 fusion dimers = any of p-6Y FGFR2(2-822)-CIT(927-2027) fusion dimer, p-6Y FGFR2(22-767)-AHCYL1(108-530) fusion dimer, p-6Y FGFR2(22-767)-CCDC6(102-474) fusion dimer, p-6Y FGFR2(22-768)-BICC1(80-974) fusion dimer, p-6Y FGFR2(22-767)-AFF3(292-1226) fusion dimer, p-6Y FGFR2(22-767)-CASP7(1-303) fusion dimer, p-6Y FGFR2(22-767)-CCAR(51-923) fusion dimer, p-6Y FGFR2(22-767)-OFD1(38-1012) fusion dimer
  p-6Y FGFR2(2-822)-CIT(927-2027) fusion dimer = complex of 2 p-6Y-FGFR2(2-822)-CIT(927-2027) fusion
  p-6Y-FGFR2(2-822)-CIT(927-2027) fusion: with Insertion of residues 927 to 2027 at 768 from UniProt:O14578 CIT, O4'-phospho-L-tyrosine at 466, O4'-phospho-L-tyrosine at 586, O4'-phospho-L-tyrosine at 588, O4'-phospho-L-tyrosine at 656, O4'-phospho-L-tyrosine at 657, O4'-phospho-L-tyrosine at 733
  p-6Y FGFR2(22-767)-AHCYL1(108-530) fusion dimer = complex of 2 p-6Y-FGFR2(22-767)-AHCYL1(108-530) fusion
  p-6Y-FGFR2(22-767)-AHCYL1(108-530) fusion: with O4'-phospho-L-tyrosine at 466, O4'-phospho-L-tyrosine at 586, O4'-phospho-L-tyrosine at 588, O4'-phospho-L-tyrosine at 656, O4'-phospho-L-tyrosine at 657, O4'-phospho-L-tyrosine at 733, Insertion of residues 108 to 530 at 768 from UniProt:O43865 AHCYL1
  p-6Y FGFR2(22-767)-CCDC6(102-474) fusion dimer = complex of 2 p-6Y-FGFR2(22-767)-CCDC6(102-474) fusion
  p-6Y-FGFR2(22-767)-CCDC6(102-474) fusion: with Insertion of residues 102 to 474 at 768 from UniProt:Q16204 CCDC6, O4'-phospho-L-tyrosine at 466, O4'-phospho-L-tyrosine at 586, O4'-phospho-L-tyrosine at 588, O4'-phospho-L-tyrosine at 656, O4'-phospho-L-tyrosine at 657, O4'-phospho-L-tyrosine at 733
  p-6Y FGFR2(22-768)-BICC1(80-974) fusion dimer = complex of 2 p-6Y-FGFR2(22-768)-BICC1(80-974) fusion
  p-6Y-FGFR2(22-768)-BICC1(80-974) fusion: with Insertion of residues 80 to 974 at 769 from UniProt:Q9H694 BICC1, O4'-phospho-L-tyrosine at 466, O4'-phospho-L-tyrosine at 586, O4'-phospho-L-tyrosine at 588, O4'-phospho-L-tyrosine at 656, O4'-phospho-L-tyrosine at 657, O4'-phospho-L-tyrosine at 733
  p-6Y FGFR2(22-767)-AFF3(292-1226) fusion dimer = complex of 2 p-6Y-FGFR2(22-767)-AFF3(292-1226) fusion
  p-6Y-FGFR2(22-767)-AFF3(292-1226) fusion: with Insertion of residues 292 to 1226 at 768 from UniProt:P51826 AFF3, O4'-phospho-L-tyrosine at 466, O4'-phospho-L-tyrosine at 586, O4'-phospho-L-tyrosine at 588, O4'-phospho-L-tyrosine at 656, O4'-phospho-L-tyrosine at 657, O4'-phospho-L-tyrosine at 733
  p-6Y FGFR2(22-767)-CASP7(1-303) fusion dimer = complex of 2 p-6Y-FGFR2(22-767)-CASP7(1-303) fusion
  p-6Y-FGFR2(22-767)-CASP7(1-303) fusion: with Insertion of residues 1 to 303 at 768 from UniProt:P55210 CASP7, O4'-phospho-L-tyrosine at 466, O4'-phospho-L-tyrosine at 586, O4'-phospho-L-tyrosine at 588, O4'-phospho-L-tyrosine at 656, O4'-phospho-L-tyrosine at 657, O4'-phospho-L-tyrosine at 733
  p-6Y FGFR2(22-767)-CCAR(51-923) fusion dimer = complex of 2 p-6Y-FGFR2(22-767)-CCAR(51-923) fusion
  p-6Y-FGFR2(22-767)-CCAR(51-923) fusion: with Insertion of residues 51 to 923 at 768 from UniProt:Q8N163 CCAR2, O4'-phospho-L-tyrosine at 466, O4'-phospho-L-tyrosine at 586, O4'-phospho-L-tyrosine at 588, O4'-phospho-L-tyrosine at 656, O4'-phospho-L-tyrosine at 657, O4'-phospho-L-tyrosine at 733
  p-6Y FGFR2(22-767)-OFD1(38-1012) fusion dimer = complex of 2 p-6Y-FGFR2(22-767)-OFD1(38-1012) fusion
  p-6Y-FGFR2(22-767)-OFD1(38-1012) fusion: with Insertion of residues 38 to 1012 at 768 from UniProt:O75665 OFD1, O4'-phospho-L-tyrosine at 466, O4'-phospho-L-tyrosine at 586, O4'-phospho-L-tyrosine at 588, O4'-phospho-L-tyrosine at 656, O4'-phospho-L-tyrosine at 657, O4'-phospho-L-tyrosine at 733
References, PMID: 22975805, 24122810, 23558953, 24588013

Participating genes (1): FGFR2